Organism: Homo sapiens

Subunits:
Transcription initiation factor TFIID subunit 1 (TAF1, UniProt P21675), EC 2.3.1.48; 2.7.11.1. Largest component and core scaffold of the TFIID basal transcription factor complex. Contains novel N- and C-terminal Ser/Thr kinase domains which can autophosphorylate or transphosphorylate other transcription factors. Phosphorylates TP53 on 'Thr-55' which leads to MDM2-mediated degradation of TP53. Phosphorylates GTF2A1 and GTF2F1 on Ser residues. Possesses DNA- binding activity. Essential for progression of the G1 phase of the cell cycle
Transcription initiation factor TFIID subunit 10 (TAF10, UniProt Q12962). TAFs are components of the transcription factor IID (TFIID) complex, PCAF histone acetylase complex and TBP-free TAFII complex (TFTC). TIIFD is a multimeric protein complex that plays a central role in mediating promoter responses to various activators and repressors.
Transcription initiation factor TFIID subunit 11 (TAF11, UniProt Q15544). Core TAFII present in both of the previously described TFIID species which either lack or contain TAFII30 (TFIID alpha and TFIID beta respectively).
Transcription initiation factor TFIID subunit 12 (TAF12, UniProt Q16514). TAFs are components of the transcription factor IID (TFIID) complex, PCAF histone acetylase complex and TBP-free TAFII complex (TFTC). TAFs components-TIIFD are essential for mediating regulation of RNA polymerase transcription.
Transcription initiation factor TFIID subunit 13 (TAF13, UniProt Q15543). TFIID beta-specific TAFII.
Transcription initiation factor TFIID subunit 4 (TAF4, UniProt O00268). Makes part of TFIID is a multimeric protein complex that plays a central role in mediating promoter responses to various activators and repressors. Potentiates transcriptional activation by the AF-2S of the retinoic acid, vitamin D3 and thyroid hormone
Transcription initiation factor TFIID subunit 5 (TAF5, UniProt Q15542). TAFs are components of the transcription factor IID (TFIID) complex, PCAF histone acetylase complex and TBP-free TAFII complex (TFTC). TAFs components-TIIFD are essential for mediating regulation of RNA polymerase transcription. TAF5/TAFII100 interacts strongly with the histone H4-related TAF6/TAFII80 and the histone H3-related TAF9/TAFII31, as well as a stable complex comprised of both TAF5/TAFII80 and TAF6/TAFII31. Apparently weaker interactions of TAF5/TAFII100 with TBP, TAF1/TAFII250, TAF11/TAFII28, and TAF12/TAFII20, but not TAF7/TAFII55, also have been observed.
Transcription initiation factor TFIID subunit 6 (TAF6, UniProt P49848). TAFs are components of the transcription factor IID (TFIID) complex, PCAF histone acetylase complex and TBP-free TAFII complex (TFTC). TIIFD is multimeric protein complex that plays a central role in mediating promoter responses to various activators and repressors.
Transcription initiation factor TFIID subunit 7 (TAF7, UniProt Q15545). Functions as a component of the DNA-binding general transcription factor complex TFIID, a multimeric protein complex that plays a central role in mediating promoter responses to various activators and repressors. Present in both of the previously described TFIID species which either lack or contain TAFII30 (TFIID alpha and TFIID beta respectively).
Transcription initiation factor TFIID subunit 9 (TAF9, UniProt Q16594). Essential for cell viability. TAF9 and TAF9B are involved in transcriptional activation as well as repression of distinct but overlapping sets of genes. May have a role in gene regulation associated with apoptosis. TAFs are components of the transcription factor IID (TFIID) complex, the TBP-free TAFII complex (TFTC), the PCAF histone acetylase complex and the STAGA transcription coactivator-HAT complex. TFIID or TFTC are essential for the regulation of RNA polymerase II-mediated transcription.
TATA-box-binding protein (TBP, UniProt P20226). General transcription factor that functions at the core of the DNA-binding multiprotein factor TFIID. Binding of TFIID to the TATA box is the initial transcriptional step of the pre-initiation complex (PIC), playing a role in the activation of eukaryotic genes transcribed by RNA polymerase II. Component of the transcription factor SL1/TIF-IB complex, which is involved in the assembly of the PIC (preinitiation complex) during RNA polymerase I-dependent transcription. The rate of PIC formation probably is primarily dependent on the rate of association of SL1 with the rDNA promoter. SL1 is involved in stabilization of nucleolar transcription factor 1/UBTF on rDNA.

Enzyme or complex: TFIID-beta complex 1